# ymzA to ymaB operon

Organism: Bacillus subtilis 168
Source: SubtiWiki

Genes in order:
1. ymzA (BSU_17360): unknown
2. nrdI (BSU_17370): ribonucleoside-diphosphate reductase
3. nrdE (BSU_17380): ribonucleoside-diphosphate reductase (alpha subunit)
4. nrdF (BSU_17390): ribonucleoside-diphosphate reductase (beta subunit)
5. ymaB (BSU_17400): unknown
